MNXR135075: nitric-oxide:oxidized azurin oxidoreductase

Reaction: nitrite (MNXM107) + Reduced azurin (MNXM734754) = nitric oxide (MNXM1107902) + Oxidized azurin (MNXM731170) + H2O (WATER)
Not balanced or not checked.
Compounds:
- nitrite (MNXM107; chebi:16301), NO2, charge -1, SMILES O=N[O-]
- Reduced azurin (MNXM734754; seedM:cpd12712)
- nitric oxide (MNXM1107902; chebi:16480), NO, charge 0, SMILES [N]=O
- Oxidized azurin (MNXM731170; seedM:cpd12711)
- H2O (WATER; mnx:WATER), H2O, charge 0, SMILES [H]O[H]
EC numbers: 1.7.2.1 (nitrite reductase (NO-forming))

The same reaction in each source database:
- ModelSEED rxn05890 (nitric-oxide:oxidized azurin oxidoreductase; R00785; Reduced azurin:oxygen oxidoreductase): H2O + NO + Oxidized azurin = H+ + Nitrite + Reduced azurin
